Transport (pathway) (part 10 of 10)

ModelSEED model template for mycobacteria. Each reaction is followed by the functional roles that bring it into a model.

2-Acetyl-1-alkyl-sn-glycero-3-phosphocholine [inside] <=> 2-Acetyl-1-alkyl-sn-glycero-3-phosphocholine [outside] (rxn33578; gapfilling)
Phosphatidylinositol 4-phosphate [inside] <=> Phosphatidylinositol 4-phosphate [outside] (rxn33579; gapfilling)
Digalactosylceramide [inside] <=> Digalactosylceramide [outside] (rxn33599; gapfilling)
N-methyl-beta-alanine [inside] <=> N-methyl-beta-alanine [outside] (rxn33601; gapfilling)
Hydroxypyruvate [inside] <=> Hydroxypyruvate [outside] (rxn33611; gapfilling)
indol-3-ylacetothiohydroxamate-O-sulfonate [inside] <=> indol-3-ylacetothiohydroxamate-O-sulfonate [outside] (rxn33625; gapfilling)
2-Octaprenyl-3-methyl-5-hydroxy-6-methoxy-1,4-benzoquinone [inside] <=> 2-Octaprenyl-3-methyl-5-hydroxy-6-methoxy-1,4-benzoquinone [outside] (rxn33627; gapfilling)
2-Acyl-1-(1-alkenyl)-sn-glycero-3-phosphate [inside] <=> 2-Acyl-1-(1-alkenyl)-sn-glycero-3-phosphate [outside] (rxn33634; gapfilling)
DL-Glutamate [inside] <=> DL-Glutamate [outside] (rxn33640; gapfilling)
Farnesylfarnesylgeraniol [inside] <=> Farnesylfarnesylgeraniol [outside] (rxn33646; gapfilling)
Pyridoxal phosphate [inside] <=> Pyridoxal phosphate [outside] (rxn33648; gapfilling)
3-Oxotetradecanoyl-CoA [inside] <=> 3-Oxotetradecanoyl-CoA [outside] (rxn33655; gapfilling)
Methyl salicylate [inside] <=> Methyl salicylate [outside] (rxn33676; gapfilling)
Campest-4-en-3-one [inside] <=> Campest-4-en-3-one [outside] (rxn33677; gapfilling)
Vinyl cyanide [inside] <=> Vinyl cyanide [outside] (rxn33678; gapfilling)
2,3-Dihydroxy-3-methylvalerate [inside] <=> 2,3-Dihydroxy-3-methylvalerate [outside] (rxn33687; gapfilling)
Phosphoethanolamine [inside] <=> Phosphoethanolamine [outside] (rxn33689; gapfilling)
5alpha-cholesta-8,24-dien-3-one [inside] <=> 5alpha-cholesta-8,24-dien-3-one [outside] (rxn33719; gapfilling)
3-Oxododecanoyl-CoA [inside] <=> 3-Oxododecanoyl-CoA [outside] (rxn33727; gapfilling)
Thiamin triphosphate [inside] <=> Thiamin triphosphate [outside] (rxn33743; gapfilling)
2-Oxopropanal [inside] <=> 2-Oxopropanal [outside] (rxn33744; gapfilling)
3-Aminopropanal [inside] <=> 3-Aminopropanal [outside] (rxn33749; gapfilling)
3-Oxooctanoyl-CoA [inside] <=> 3-Oxooctanoyl-CoA [outside] (rxn33761; gapfilling)
L-Fuculose1-phosphate [inside] <=> L-Fuculose1-phosphate [outside] (rxn33774; gapfilling)
Cellulose [inside] <=> Cellulose [outside] (rxn33802; gapfilling)
1-(9Z,12Z,15Z-octadecatrienoyl)-2-hexadecanoyl-3-O-beta-D-galactosyl-sn-glycerol [inside] <=> 1-(9Z,12Z,15Z-octadecatrienoyl)-2-hexadecanoyl-3-O-beta-D-galactosyl-sn-glycerol [outside] (rxn33804; gapfilling)
CoproporphyrinogenIII [inside] <=> CoproporphyrinogenIII [outside] (rxn33815; gapfilling)
3-Hydroxybenzyl alcohol [inside] <=> 3-Hydroxybenzyl alcohol [outside] (rxn33821; gapfilling)
D-Ribulose5-phosphate [inside] <=> D-Ribulose5-phosphate [outside] (rxn33829; gapfilling)
ATP [inside] + CoA [inside] + Acetate [inside] => PPi [inside] + AMP [outside] + Acetyl-CoA [inside] (rxn33879; gapfilling)
NADPH [inside] + 0.5 O2 [inside] + H+ [inside] => H2O [inside] + NADP [inside] + 4 hn [outside] (rxn33886; gapfilling)
8 ATP [outside] + 16 NADPH [outside] + 9 Acetyl-CoA [outside] + 16 H+ [outside] => 7 H2O [inside] + 16 NADP [outside] + 8 ADP [inside] + 8 Phosphate [outside] + 9 CoA [outside] + 18 Carbon Fatty Acid Chain [outside] (rxn33896; gapfilling)
Cysteine [outside] + O-Succinyl-L-homoserine [outside] <=> Succinate [inside] + H+ [outside] + Cystathionine [outside] (rxn33982; gapfilling)
Phosphoenolpyruvate [inside] + Extracellular Glucose [outside] => Pyruvate [inside] + D-glucose-6-phosphate [inside] (rxn34069; gapfilling)
Phosphate [outside] + D-glucose-6-phosphate [inside] <=> Phosphate [inside] + D-glucose-6-phosphate [outside] (rxn34080; gapfilling)
Phosphate [inside] + Glycerone-phosphate [outside] <=> Phosphate [outside] + Glycerone-phosphate [inside] (rxn34082; gapfilling)
Phosphate [inside] + Glyceraldehyde3-phosphate [outside] <=> Phosphate [outside] + Glyceraldehyde3-phosphate [inside] (rxn34083; gapfilling)
L-Glutamate [outside] + 2-Oxoglutarate [inside] <=> L-Glutamate [inside] + 2-Oxoglutarate [outside] (rxn34086; gapfilling)
Oxaloacetate [outside] + H+ [inside] + Citrate [inside] <=> Oxaloacetate [inside] + H+ [outside] + Citrate [outside] (rxn34088; gapfilling)
Pyruvate [inside] + Mitochindrial Hydroxide [outside] => H2O [inside] + Pyruvate [outside] (rxn34094; gapfilling)
L-Glutamate [inside] + Mitochindrial Hydroxide [outside] <=> L-Glutamate [outside] (rxn34102; gapfilling)
L-Glutamate [inside] + H+ [inside] + Mitochindrial Aspartate [outside] => L-Glutamate [outside] + H+ [outside] + Aspartate [inside] (rxn34103; gapfilling)
ADP [inside] + Valine [outside] => ATP [inside] + Valine [inside] (rxn34104; gapfilling)
ADP [inside] + Valine [inside] => ATP [inside] + Valine [outside] (rxn34105; gapfilling)
ADP [inside] + Phosphate [inside] + H+ [outside] + Alanine [outside] => H2O [inside] + ATP [inside] + Alanine [inside] (rxn34106; gapfilling)
ADP [inside] + Alanine [inside] => ATP [inside] + Alanine [outside] (rxn34107; gapfilling)
ADP [inside] + Aspartate [outside] => ATP [inside] + Aspartate [inside] (rxn34112; gapfilling)
ADP [inside] + Aspartate [inside] => ATP [inside] + Aspartate [outside] (rxn34113; gapfilling)
ADP [inside] + Glutamine [outside] => ATP [inside] + Glutamine [inside] (rxn34114; gapfilling)
ADP [inside] + Glutamine [inside] => ATP [inside] + Glutamine [outside] (rxn34115; gapfilling)
ADP [inside] + L-Tryptophan [inside] => ATP [inside] + L-Tryptophan [outside] (rxn34119; gapfilling)
ADP [inside] + Leucine [outside] => ATP [inside] + Leucine [inside] (rxn34120; gapfilling)
ADP [inside] + Leucine [inside] => ATP [inside] + Leucine [outside] (rxn34121; gapfilling)
ADP [inside] + L-Threonine [outside] => ATP [inside] + L-Threonine [inside] (rxn34122; gapfilling)
ADP [inside] + Isoleucine [outside] => ATP [inside] + Isoleucine [inside] (rxn34123; gapfilling)
ADP [inside] + Isoleucine [inside] => ATP [inside] + Isoleucine [outside] (rxn34124; gapfilling)
ADP [inside] + Proline [outside] => ATP [inside] + Proline [inside] (rxn34125; gapfilling)
ADP [inside] + Proline [inside] => ATP [inside] + Proline [outside] (rxn34126; gapfilling)
ADP [inside] + Phosphate [inside] + H+ [outside] + Cysteine [outside] => H2O [inside] + ATP [inside] + Cysteine [inside] (rxn34127; gapfilling)
ADP [inside] + Phenylalanine [outside] => ATP [inside] + Phenylalanine [inside] (rxn34128; gapfilling)
ADP [inside] + Phenylalanine [inside] => ATP [inside] + Phenylalanine [outside] (rxn34129; gapfilling)
ADP [inside] + L-Tyrosine [outside] => ATP [inside] + L-Tyrosine [inside] (rxn34130; gapfilling)
ADP [inside] + L-Tyrosine [inside] => ATP [inside] + L-Tyrosine [outside] (rxn34131; gapfilling)
ADP [inside] + Lysine [outside] => ATP [inside] + Lysine [inside] (rxn34132; gapfilling)
ADP [inside] + Lysine [inside] => ATP [inside] + Lysine [outside] (rxn34133; gapfilling)
ADP [inside] + Histidine [outside] => ATP [inside] + Histidine [inside] (rxn34134; gapfilling)
ADP [inside] + Histidine [inside] => ATP [inside] + Histidine [outside] (rxn34135; gapfilling)
ADP [inside] + Amino acid(Arg-) [outside] => ATP [inside] + Amino acid(Arg-) [inside] (rxn34136; gapfilling)
ADP [inside] + Amino acid(Arg-) [inside] => ATP [inside] + Amino acid(Arg-) [outside] (rxn34137; gapfilling)
1-Pyrroline-5-carboxylate [inside] <=> 1-Pyrroline-5-carboxylate [outside] (rxn34140; gapfilling)
N-Acetylornithine [inside] <=> N-Acetylornithine [outside] (rxn34142; gapfilling)
Indoleglycerol phosphate [inside] <=> Indoleglycerol phosphate [outside] (rxn34143; gapfilling)
L-Glutamate1-semialdehyde [inside] <=> L-Glutamate1-semialdehyde [outside] (rxn34145; gapfilling)
L-ribulose-5-phosphate [inside] <=> L-ribulose-5-phosphate [outside] (rxn34153; gapfilling)
1,3 Bisphosphoglycerate [inside] <=> 1,3 Bisphosphoglycerate [outside] (rxn34154; gapfilling)
Homocysteine [inside] <=> Homocysteine [outside] (rxn34156; gapfilling)
Ornithine [inside] <=> Ornithine [outside] (rxn34157; gapfilling)
ADP [inside] + GTP [outside] <=> ADP [outside] + GTP [inside] (rxn34161; gapfilling)
ADP [inside] + Uracil Triphosphate [outside] <=> ADP [outside] + Uracil Triphosphate [inside] (rxn34163; gapfilling)
ADP [inside] + CTP [outside] <=> ADP [outside] + CTP [inside] (rxn34165; gapfilling)
ADP [inside] + dATP [outside] <=> ADP [outside] + dATP [inside] (rxn34167; gapfilling)
ADP [inside] + dGTP [outside] <=> ADP [outside] + dGTP [inside] (rxn34169; gapfilling)
ADP [inside] + dUTP [outside] <=> ADP [outside] + dUTP [inside] (rxn34171; gapfilling)
ADP [inside] + dCTP [outside] <=> ADP [outside] + dCTP [inside] (rxn34173; gapfilling)
ADP [inside] + Deoxy-TTP [outside] <=> ADP [outside] + Deoxy-TTP [inside] (rxn34175; gapfilling)
1.5 H+ [outside] + 2 Cytochrome c3+ [outside] + Ubiquinol-8 [outside] <=> 1.5 H+ [inside] + 2 Cytochrome c2+ [outside] + Ubiquinone-8 [outside] (rxn34206; gapfilling)
hv [outside] <=> hv [inside] (rxn34294; gapfilling)
DMAPP [outside] <=> DMAPP [inside] (rxn34362; gapfilling)
octadecenoate (18:1(9Z)) [outside] <=> octadecenoate (18:1(9Z)) [inside] (rxn34368; gapfilling)
Sulfoquinovosyldiacylglycerol (1-(11Z)-octadecenoyl,2-hexadecanoyl, 18:1(11Z)/16:0) [outside] <=> Sulfoquinovosyldiacylglycerol (1-(11Z)-octadecenoyl,2-hexadecanoyl, 18:1(11Z)/16:0) [inside] (rxn34407; gapfilling)
Sulfoquinovosyldiacylglycerol (1-(9Z)-octadecenoyl,2-hexadecanoyl, 18:1(9Z)/16:0) [outside] <=> Sulfoquinovosyldiacylglycerol (1-(9Z)-octadecenoyl,2-hexadecanoyl, 18:1(9Z)/16:0) [inside] (rxn34408; gapfilling)
5-FU [outside] <=> 5-FU [inside] (rxn34419; gapfilling)
H+ [outside] + 5-Formyltetrahydrofolate [outside] <=> H+ [inside] + 5-Formyltetrahydrofolate [inside] (rxn34420; gapfilling)
Thiopurine [outside] <=> Thiopurine [inside] (rxn34421; gapfilling)
Citalopram [outside] <=> Citalopram [inside] (rxn34422; gapfilling)
H2O [inside] + GTP [inside] + Fe+2 [outside] => Phosphate [inside] + GDP [inside] + H+ [inside] + Fe+2 [inside] (rxn34423; gapfilling)
O2 [inside] + 4 H+ [inside] + 4 Fe+2 [inside] <=> 2 H2O [inside] + 4 Fe+3 [outside] (rxn34424; gapfilling)
Lidocaine [outside] <=> Lidocaine [inside] (rxn34425; gapfilling)
Monoethylglycinexylidide [outside] <=> Monoethylglycinexylidide [inside] (rxn34426; gapfilling)
H2O [inside] + ATP [inside] + 1-Phosphatidyl-D-myo-inositol (1-(11Z)-octadecenoyl,2-hexadecanoyl, 18:1(11Z)/16:0) [inside] => ADP [inside] + Phosphate [inside] + H+ [inside] + 1-Phosphatidyl-D-myo-inositol (1-(11Z)-octadecenoyl,2-hexadecanoyl, 18:1(11Z)/16:0) [outside] (rxn34427; gapfilling)
H2O [inside] + ATP [inside] + 1-Phosphatidyl-D-myo-inositol (1-(9Z)-octadecenoyl,2-hexadecanoyl, 18:1(9Z)/16:0) [inside] => ADP [inside] + Phosphate [inside] + H+ [inside] + 1-Phosphatidyl-D-myo-inositol (1-(9Z)-octadecenoyl,2-hexadecanoyl, 18:1(9Z)/16:0) [outside] (rxn34428; gapfilling)
H2O [inside] + ATP [inside] + phosphatidylethanolamine (18:0/18:1(9Z)) [inside] => ADP [inside] + Phosphate [inside] + H+ [inside] + phosphatidylethanolamine (18:0/18:1(9Z)) [outside] (rxn34429; gapfilling)
H2O [inside] + ATP [inside] + phosphatidylethanolamine (18:0/18:2(9Z,12Z)) [inside] => ADP [inside] + Phosphate [inside] + H+ [inside] + phosphatidylethanolamine (18:0/18:2(9Z,12Z)) [outside] (rxn34430; gapfilling)
H2O [inside] + ATP [inside] + phosphatidylethanolamine (18:0/18:3(5Z,9Z,12Z)) [inside] => ADP [inside] + Phosphate [inside] + H+ [inside] + phosphatidylethanolamine (18:0/18:3(5Z,9Z,12Z)) [outside] (rxn34431; gapfilling)
H2O [inside] + ATP [inside] + phosphatidylethanolamine (18:0/18:4(5Z,9Z,12Z,15Z)) [inside] => ADP [inside] + Phosphate [inside] + H+ [inside] + phosphatidylethanolamine (18:0/18:4(5Z,9Z,12Z,15Z)) [outside] (rxn34432; gapfilling)
H2O [inside] + ATP [inside] + phosphatidylethanolamine (18:1(11Z)/18:1(9Z)) [inside] => ADP [inside] + Phosphate [inside] + H+ [inside] + phosphatidylethanolamine (18:1(11Z)/18:1(9Z)) [outside] (rxn34433; gapfilling)
H2O [inside] + ATP [inside] + phosphatidylethanolamine (18:1(11Z)/18:2(9Z,12Z)) [inside] => ADP [inside] + Phosphate [inside] + H+ [inside] + phosphatidylethanolamine (18:1(11Z)/18:2(9Z,12Z)) [outside] (rxn34434; gapfilling)
H2O [inside] + ATP [inside] + phosphatidylethanolamine (18:1(11Z)/18:3(5Z,9Z,12Z)) [inside] => ADP [inside] + Phosphate [inside] + H+ [inside] + phosphatidylethanolamine (18:1(11Z)/18:3(5Z,9Z,12Z)) [outside] (rxn34435; gapfilling)
H2O [inside] + ATP [inside] + phosphatidylethanolamine (18:1(11Z)/18:4(5Z,9Z,12Z,15Z)) [inside] => ADP [inside] + Phosphate [inside] + H+ [inside] + phosphatidylethanolamine (18:1(11Z)/18:4(5Z,9Z,12Z,15Z)) [outside] (rxn34436; gapfilling)
H2O [inside] + ATP [inside] + phosphatidylethanolamine (18:1(9Z)/18:1(9Z)) [inside] => ADP [inside] + Phosphate [inside] + H+ [inside] + phosphatidylethanolamine (18:1(9Z)/18:1(9Z)) [outside] (rxn34437; gapfilling)
H2O [inside] + ATP [inside] + phosphatidylethanolamine (18:1(9Z)/18:2(9Z,12Z)) [inside] => ADP [inside] + Phosphate [inside] + H+ [inside] + phosphatidylethanolamine (18:1(9Z)/18:2(9Z,12Z)) [outside] (rxn34438; gapfilling)
H2O [inside] + ATP [inside] + phosphatidylethanolamine (18:1(9Z)/18:3(5Z,9Z,12Z)) [inside] => ADP [inside] + Phosphate [inside] + H+ [inside] + phosphatidylethanolamine (18:1(9Z)/18:3(5Z,9Z,12Z)) [outside] (rxn34439; gapfilling)
H2O [inside] + ATP [inside] + phosphatidylethanolamine (18:1(9Z)/18:4(5Z,9Z,12Z,15Z)) [inside] => ADP [inside] + Phosphate [inside] + H+ [inside] + phosphatidylethanolamine (18:1(9Z)/18:4(5Z,9Z,12Z,15Z)) [outside] (rxn34440; gapfilling)
H2O [inside] + ATP [inside] + phosphatidylethanolamine (18:2(9Z,12Z)/18:3(5Z,9Z,12Z)) [inside] => ADP [inside] + Phosphate [inside] + H+ [inside] + phosphatidylethanolamine (18:2(9Z,12Z)/18:3(5Z,9Z,12Z)) [outside] (rxn34441; gapfilling)
H2O [inside] + ATP [inside] + Phosphatidylglycerol (1-(11Z)-octadecenoyl,2-hexadecanoyl, 18:1(11Z)/16:0) [inside] => ADP [inside] + Phosphate [inside] + H+ [inside] + Phosphatidylglycerol (1-(11Z)-octadecenoyl,2-hexadecanoyl, 18:1(11Z)/16:0) [outside] (rxn34442; gapfilling)
H2O [inside] + ATP [inside] + Phosphatidylglycerol (1-(9Z)-octadecenoyl,2-hexadecanoyl, 18:1(9Z)/16:0) [inside] => ADP [inside] + Phosphate [inside] + H+ [inside] + Phosphatidylglycerol (1-(9Z)-octadecenoyl,2-hexadecanoyl, 18:1(9Z)/16:0) [outside] (rxn34443; gapfilling)
H2O [inside] + ATP [inside] + Phosphatidylglycerophosphate (1-(11Z)-octadecenoyl,2-hexadecanoyl, 18:1(11Z)/16:0) [inside] => ADP [inside] + Phosphate [inside] + H+ [inside] + Phosphatidylglycerophosphate (1-(11Z)-octadecenoyl,2-hexadecanoyl, 18:1(11Z)/16:0) [outside] (rxn34444; gapfilling)
H2O [inside] + ATP [inside] + Phosphatidylglycerophosphate (1-(9Z)-octadecenoyl,2-hexadecanoyl, 18:1(9Z)/16:0) [inside] => ADP [inside] + Phosphate [inside] + H+ [inside] + Phosphatidylglycerophosphate (1-(9Z)-octadecenoyl,2-hexadecanoyl, 18:1(9Z)/16:0) [outside] (rxn34445; gapfilling)
Sulfate [outside] + Na+ [outside] <=> Sulfate [inside] + Na+ [inside] (rxn34447; gapfilling)
Tegafur [outside] <=> Tegafur [inside] (rxn34448; gapfilling)
Thioguanine [outside] <=> Thioguanine [inside] (rxn34449; gapfilling)
Urea [outside] + Na+ [outside] <=> Urea [inside] + Na+ [inside] (rxn34450; gapfilling)
Retinal [outside] <=> Retinal [inside] (rxn34451; gapfilling)
5-10-Methenyltetrahydrofolate [inside] <=> 5-10-Methenyltetrahydrofolate [outside] (rxn34467; gapfilling)
APS [inside] <=> APS [outside] (rxn34541; gapfilling)
O2 [inside] + 4 H+ [inside] + 4 Cytochrome c2+ [inside] => 2 H2O [inside] + 4 H+ [outside] + 4 Cytochrome c3+ [inside] (rxn35347; gapfilling)
2 H+ [outside] + 2 Cytochrome c3+ [outside] + Ubiquinol-8 [outside] <=> 2 H+ [inside] + 2 Cytochrome c2+ [outside] + Ubiquinone-8 [outside] (rxn35348; gapfilling)
Geranyldiphosphate [outside] <=> Geranyldiphosphate [inside] (rxn35575; gapfilling)
O2 [inside] + 4 H+ [inside] + 2 ubiquinol(9) [inside] => 2 H2O [inside] + 4 H+ [outside] + 2 Ubiquinone-9 [inside] (rxn37452; gapfilling)
O2 [inside] + 4 H+ [inside] + 2 ubiquinol(10) [inside] => 2 H2O [inside] + 4 H+ [outside] + 2 Ubidecarenone [inside] (rxn37453; gapfilling)
NADH [inside] + H+ [inside] + Na+ [inside] + Ubiquinone-8 [inside] <=> NAD [inside] + Na+ [outside] + Ubiquinol-8 [inside] (rxn37569; gapfilling)
NADH [inside] + H+ [inside] + Na+ [inside] + Ubiquinone-9 [inside] <=> NAD [inside] + Na+ [outside] + ubiquinol(9) [inside] (rxn37570; gapfilling)
NADH [inside] + H+ [inside] + Na+ [inside] + Ubidecarenone [inside] <=> NAD [inside] + Na+ [outside] + ubiquinol(10) [inside] (rxn37571; gapfilling)
Phosphoenolpyruvate [inside] + beta-D-Fructose [outside] <=> Pyruvate [inside] + D-fructose-1-phosphate [inside] (rxn37577; gapfilling)
Phosphoenolpyruvate [inside] + beta-D-Fructose [outside] <=> Pyruvate [inside] + beta-D-Fructose 6-phosphate [inside] (rxn37578; gapfilling)
NADH [inside] + 5 H+ [inside] + Ubiquinones [inside] <=> NAD [inside] + 4 H+ [outside] + Ubiquinols [inside] (rxn37688; gapfilling)
H2O [inside] + ATP [inside] + all-trans-Heptaprenyl diphosphate [inside] => ADP [inside] + Phosphate [inside] + H+ [inside] + all-trans-Heptaprenyl diphosphate [outside] (rxn37982; gapfilling)
H2O [inside] + ATP [inside] + all-trans-Hexaprenyl diphosphate [inside] => ADP [inside] + Phosphate [inside] + H+ [inside] + all-trans-Hexaprenyl diphosphate [outside] (rxn37983; gapfilling)
H2O [inside] + ATP [inside] + pendp [inside] => ADP [inside] + Phosphate [inside] + H+ [inside] + pendp [outside] (rxn37984; gapfilling)
H2O [inside] + ATP [inside] + all-trans-Decaprenyl diphosphate [inside] => ADP [inside] + Phosphate [inside] + H+ [inside] + all-trans-Decaprenyl diphosphate [outside] (rxn37985; gapfilling)
H2O [inside] + ATP [inside] + di-trans,poly-cis-Undecaprenyl phosphate [inside] => ADP [inside] + Phosphate [inside] + H+ [inside] + di-trans,poly-cis-Undecaprenyl phosphate [outside] (rxn37986; gapfilling)
H2O [inside] + ATP [inside] + Farnesyldiphosphate [inside] => ADP [inside] + Phosphate [inside] + H+ [inside] + Farnesyldiphosphate [outside] (rxn37987; gapfilling)
H2O [inside] + ATP [inside] + Geranylgeranyl diphosphate [inside] => ADP [inside] + Phosphate [inside] + H+ [inside] + Geranylgeranyl diphosphate [outside] (rxn37988; gapfilling)
H2O [inside] + ATP [inside] + Farnesylfarnesylgeraniol [inside] => ADP [inside] + Phosphate [inside] + H+ [inside] + Farnesylfarnesylgeraniol [outside] (rxn37989; gapfilling)
H2O [inside] + ATP [inside] + Solanesyl diphosphate [inside] => ADP [inside] + Phosphate [inside] + H+ [inside] + Solanesyl diphosphate [outside] (rxn37990; gapfilling)
H2O [inside] + ATP [inside] + Bactoprenyl diphosphate [inside] => ADP [inside] + Phosphate [inside] + H+ [inside] + Bactoprenyl diphosphate [outside] (rxn37991; gapfilling)
beta-D-Mannose [outside] <=> beta-D-Mannose [inside] (rxn38517; gapfilling)
beta-L-galactose [outside] <=> beta-L-galactose [inside] (rxn38519; gapfilling)
H2O [inside] + ATP [inside] + Cu2+ [inside] => ADP [inside] + Phosphate [inside] + Cu2+ [outside] + H+ [outside] (rxn38723; gapfilling)
4-Amino-2-methyl-5-diphosphomethylpyrimidine [outside] <=> 4-Amino-2-methyl-5-diphosphomethylpyrimidine [inside] (rxn38726; gapfilling)
H+ [outside] + ITP [outside] <=> H+ [inside] + ITP [inside] (rxn38755; gapfilling)
H+ [outside] + XMP [outside] <=> H+ [inside] + XMP [inside] (rxn38756; gapfilling)
ADPribose [outside] <=> ADPribose [inside] (rxn38757; gapfilling)
CMP-KDO [outside] <=> CMP-KDO [inside] (rxn38758; gapfilling)
Pterin [outside] <=> Pterin [inside] (rxn38794; gapfilling)
All-Folates [inside] <=> All-Folates [outside] (rxn38799; gapfilling)
tRNA uridine [outside] <=> tRNA uridine [inside] (rxn39011; gapfilling)
Arachidic acid [outside] <=> Arachidic acid [inside] (rxn39012; gapfilling)
Linolenate [outside] <=> Linolenate [inside] (rxn39015; gapfilling)
hemeO [outside] <=> hemeO [inside] (rxn39016; gapfilling)
H2O [inside] + ATP [inside] + N-Ribosylnicotinamide [outside] => ADP [inside] + Phosphate [inside] + H+ [inside] + N-Ribosylnicotinamide [inside] (rxn39017; gapfilling)
H+ [outside] + hemeO [outside] <=> H+ [inside] + hemeO [inside] (rxn39018; gapfilling)
H+ [outside] + N-Ribosylnicotinamide [outside] <=> H+ [inside] + N-Ribosylnicotinamide [inside] (rxn39019; gapfilling)
H+ [outside] + tRNA uridine [outside] <=> H+ [inside] + tRNA uridine [inside] (rxn39020; gapfilling)
H2O [inside] + Sulfite [inside] + 2 Cytochrome c3+ [outside] => Sulfate [inside] + H+ [inside] + 2 Cytochrome c2+ [outside] (rxn39092; gapfilling)
Tetrazolium violet [inside] <=> Tetrazolium violet [outside] (rxn39105; gapfilling)
Calcium DL-pantothenate [inside] <=> Calcium DL-pantothenate [outside] (rxn39106; gapfilling)
iron (III) citrate [inside] <=> iron (III) citrate [outside] (rxn39107; gapfilling)
Crystal Violet [inside] <=> Crystal Violet [outside] (rxn39108; gapfilling)
NaNO3 [inside] <=> NaNO3 [outside] (rxn39109; gapfilling)
Sulfamethazine [inside] <=> Sulfamethazine [outside] (rxn39110; gapfilling)
Sodium molybdate [inside] <=> Sodium molybdate [outside] (rxn39111; gapfilling)
5-ethylphenazine [inside] <=> 5-ethylphenazine [outside] (rxn39112; gapfilling)
2,5-Diphenyl-3-(1-naphthyl)tetrazolium [inside] <=> 2,5-Diphenyl-3-(1-naphthyl)tetrazolium [outside] (rxn39113; gapfilling)
(3,4-dichlorophenyl)methyl carbamimidothioate hydrochloride [inside] <=> (3,4-dichlorophenyl)methyl carbamimidothioate hydrochloride [outside] (rxn39114; gapfilling)
copper (II) chloride [inside] <=> copper (II) chloride [outside] (rxn39115; gapfilling)
D,L-Malic Acid [inside] <=> D,L-Malic Acid [outside] (rxn39116; gapfilling)
glycerol 2-phosphate disodium salt [inside] <=> glycerol 2-phosphate disodium salt [outside] (rxn39117; gapfilling)
L-Rhamnose monohydrate [inside] <=> L-Rhamnose monohydrate [outside] (rxn39118; gapfilling)
Copper (II) sulfate pentahydrate [inside] <=> Copper (II) sulfate pentahydrate [outside] (rxn39119; gapfilling)
iodonitrotetrazolium [inside] <=> iodonitrotetrazolium [outside] (rxn39120; gapfilling)
propidium iodide [inside] <=> propidium iodide [outside] (rxn39121; gapfilling)
mql7 [inside] <=> mql7 [outside] (rxn39122; gapfilling)
Sodium molybdate dihydrate [inside] <=> Sodium molybdate dihydrate [outside] (rxn39123; gapfilling)
ZnCl2 [inside] <=> ZnCl2 [outside] (rxn39124; gapfilling)
PIPES sesquisodium salt [inside] <=> PIPES sesquisodium salt [outside] (rxn39125; gapfilling)
Glycyl-D-aspartic Acid [inside] <=> Glycyl-D-aspartic Acid [outside] (rxn39126; gapfilling)
Yeast extract [inside] <=> Yeast extract [outside] (rxn39127; gapfilling)
sodium iodoacetate [inside] <=> sodium iodoacetate [outside] (rxn39128; gapfilling)
Sodium nitrite [inside] <=> Sodium nitrite [outside] (rxn39129; gapfilling)
3-[[(2S)-2,4-dihydroxy-3,3-dimethylbutanoyl]amino]propanoic acid [inside] <=> 3-[[(2S)-2,4-dihydroxy-3,3-dimethylbutanoyl]amino]propanoic acid [outside] (rxn39130; gapfilling)
Manganese (II) sulfate monohydrate [inside] <=> Manganese (II) sulfate monohydrate [outside] (rxn39131; gapfilling)
Nickel (II) chloride hexahydrate [inside] <=> Nickel (II) chloride hexahydrate [outside] (rxn39132; gapfilling)
Boric acid [inside] <=> Boric acid [outside] (rxn39133; gapfilling)
2,3,4,5-tetrahydroxy-6-oxo-hexanamide [inside] <=> 2,3,4,5-tetrahydroxy-6-oxo-hexanamide [outside] (rxn39134; gapfilling)
Cobalt (III) Ethylenediaminetetraacetic acid [inside] <=> Cobalt (III) Ethylenediaminetetraacetic acid [outside] (rxn39135; gapfilling)
Adenine hydrochloride hydrate [inside] <=> Adenine hydrochloride hydrate [outside] (rxn39136; gapfilling)
thallium(i) acetate [inside] <=> thallium(i) acetate [outside] (rxn39137; gapfilling)
Hypochlorous acid [inside] <=> Hypochlorous acid [outside] (rxn39138; gapfilling)
2-(N-morpholino)ethanesulfonic acid [inside] <=> 2-(N-morpholino)ethanesulfonic acid [outside] (rxn39139; gapfilling)
ferrous sulfate heptahydrate [inside] <=> ferrous sulfate heptahydrate [outside] (rxn39140; gapfilling)
Azide [inside] <=> Azide [outside] (rxn39141; gapfilling)
D-Raffinose pentahydrate [inside] <=> D-Raffinose pentahydrate [outside] (rxn39142; gapfilling)
D,L lactate [inside] <=> D,L lactate [outside] (rxn39143; gapfilling)
furaltadone [inside] <=> furaltadone [outside] (rxn39144; gapfilling)
Sodium DL-lactate [inside] <=> Sodium DL-lactate [outside] (rxn39145; gapfilling)
Calcium chloride dihydrate [inside] <=> Calcium chloride dihydrate [outside] (rxn39146; gapfilling)
Potassium alum dodecahydrate [inside] <=> Potassium alum dodecahydrate [outside] (rxn39147; gapfilling)
Sodium fumarate dibasic [inside] <=> Sodium fumarate dibasic [outside] (rxn39148; gapfilling)
Tryptone [inside] <=> Tryptone [outside] (rxn39149; gapfilling)
Iron (II) chloride tetrahydrate [inside] <=> Iron (II) chloride tetrahydrate [outside] (rxn39150; gapfilling)
syringaldehyde [inside] <=> syringaldehyde [outside] (rxn39151; gapfilling)
Magnesium chloride hexahydrate [inside] <=> Magnesium chloride hexahydrate [outside] (rxn39152; gapfilling)
Methyl methanesulfonate [inside] <=> Methyl methanesulfonate [outside] (rxn39153; gapfilling)
L-Malic acid disodium salt monohydrate [inside] <=> L-Malic acid disodium salt monohydrate [outside] (rxn39154; gapfilling)
4-hydroxyphenylpropionic acid [inside] <=> 4-hydroxyphenylpropionic acid [outside] (rxn39155; gapfilling)
5-Methyl-2'-deoxycytidine [inside] <=> 5-Methyl-2'-deoxycytidine [outside] (rxn39156; gapfilling)
colistin [inside] <=> colistin [outside] (rxn39157; gapfilling)
3,5-Dinitrobenzoic acid [inside] <=> 3,5-Dinitrobenzoic acid [outside] (rxn39158; gapfilling)
monobasic sodium phosphate [inside] <=> monobasic sodium phosphate [outside] (rxn39159; gapfilling)
Sodium L-lactate [inside] <=> Sodium L-lactate [outside] (rxn39160; gapfilling)
5-ethylphenazine [inside] <=> 5-ethylphenazine [outside] (rxn39161; gapfilling)
phleomycin [inside] <=> phleomycin [outside] (rxn39162; gapfilling)
Magnesium sulfate hepahydrate [inside] <=> Magnesium sulfate hepahydrate [outside] (rxn39163; gapfilling)
Al+++ [inside] <=> Al+++ [outside] (rxn39164; gapfilling)
Pyridoxine-HCl [inside] <=> Pyridoxine-HCl [outside] (rxn39165; gapfilling)
Sodium Formate [inside] <=> Sodium Formate [outside] (rxn39166; gapfilling)
mecillinam [inside] <=> mecillinam [outside] (rxn39167; gapfilling)
Sodium octanoate [inside] <=> Sodium octanoate [outside] (rxn39168; gapfilling)
D-Galacturonic acid monohydrate [inside] <=> D-Galacturonic acid monohydrate [outside] (rxn39169; gapfilling)
DNA [inside] <=> DNA [outside] (rxn39170; gapfilling)
Sodium selenite [inside] <=> Sodium selenite [outside] (rxn39171; gapfilling)
Sodium chloride [inside] <=> Sodium chloride [outside] (rxn39173; gapfilling)
cecropin b [inside] <=> cecropin b [outside] (rxn39174; gapfilling)
n-Butanol [inside] <=> n-Butanol [outside] (rxn39175; gapfilling)
calcium chloride [inside] <=> calcium chloride [outside] (rxn39176; gapfilling)
Ammonium Nitrate [inside] <=> Ammonium Nitrate [outside] (rxn39177; gapfilling)
potassium chloride [inside] <=> potassium chloride [outside] (rxn39178; gapfilling)
pentasodium tripolyphosphate [inside] <=> pentasodium tripolyphosphate [outside] (rxn39179; gapfilling)
Nitrofurantoin [inside] <=> Nitrofurantoin [outside] (rxn39180; gapfilling)
Copper (II) chloride dihydrate [inside] <=> Copper (II) chloride dihydrate [outside] (rxn39181; gapfilling)
SDS [inside] <=> SDS [outside] (rxn39182; gapfilling)
2,2'-(1,4-Piperazinediyl)diethanesulfonic acid [inside] <=> 2,2'-(1,4-Piperazinediyl)diethanesulfonic acid [outside] (rxn39183; gapfilling)
Sodium succinate dibasic hexahydrate [inside] <=> Sodium succinate dibasic hexahydrate [outside] (rxn39184; gapfilling)
Calcium Nitrate [inside] <=> Calcium Nitrate [outside] (rxn39185; gapfilling)
L-Cysteine hydrochloride monohydrate [inside] <=> L-Cysteine hydrochloride monohydrate [outside] (rxn39186; gapfilling)
sodium bromide [inside] <=> sodium bromide [outside] (rxn39187; gapfilling)
Phenol [inside] <=> Phenol [outside] (rxn39188; gapfilling)
phosphorothiolate [inside] <=> phosphorothiolate [outside] (rxn39189; gapfilling)
D-Trehalose dihydrate [inside] <=> D-Trehalose dihydrate [outside] (rxn39190; gapfilling)
sodium thiophosphate [inside] <=> sodium thiophosphate [outside] (rxn39191; gapfilling)
Trisodium citrate dihydrate [inside] <=> Trisodium citrate dihydrate [outside] (rxn39192; gapfilling)
Benzethonium chloride [inside] <=> Benzethonium chloride [outside] (rxn39193; gapfilling)
3-[[1,3-dihydroxy-2-(hydroxymethyl)propan-2-yl]amino]propane-1-sulfonic acid [inside] <=> 3-[[1,3-dihydroxy-2-(hydroxymethyl)propan-2-yl]amino]propane-1-sulfonic acid [outside] (rxn39194; gapfilling)
Furfural [inside] <=> Furfural [outside] (rxn39195; gapfilling)
ethyl sulfate [inside] <=> ethyl sulfate [outside] (rxn39196; gapfilling)
Benzethonium [inside] <=> Benzethonium [outside] (rxn39197; gapfilling)
18-Crown-6 [inside] <=> 18-Crown-6 [outside] (rxn39198; gapfilling)
Thiamine-HCl [inside] <=> Thiamine-HCl [outside] (rxn39199; gapfilling)
sodium sulfite [inside] <=> sodium sulfite [outside] (rxn39200; gapfilling)
Glycylaspartic acid [inside] <=> Glycylaspartic acid [outside] (rxn39201; gapfilling)
Cholesterol [inside] <=> Cholesterol [outside] (rxn39202; gapfilling)
L-Glutamic acid monopotassium salt monohydrate [inside] <=> L-Glutamic acid monopotassium salt monohydrate [outside] (rxn39203; gapfilling)
Sodium hypochloride [inside] <=> Sodium hypochloride [outside] (rxn39204; gapfilling)
sodium pyruvate [inside] <=> sodium pyruvate [outside] (rxn39205; gapfilling)
sodium arsenate [inside] <=> sodium arsenate [outside] (rxn39206; gapfilling)
Casamino acids [inside] <=> Casamino acids [outside] (rxn39207; gapfilling)
2,4,5-trioxoimidazolidine [inside] <=> 2,4,5-trioxoimidazolidine [outside] (rxn39208; gapfilling)
Manganese (II) chloride tetrahydrate [inside] <=> Manganese (II) chloride tetrahydrate [outside] (rxn39209; gapfilling)
Thioridazine [inside] <=> Thioridazine [outside] (rxn39210; gapfilling)
Sodium propionate [inside] <=> Sodium propionate [outside] (rxn39211; gapfilling)
4-oxopentanoic acid [inside] <=> 4-oxopentanoic acid [outside] (rxn39212; gapfilling)
Cobalt chloride hexahydrate [inside] <=> Cobalt chloride hexahydrate [outside] (rxn39213; gapfilling)
Carbonyl cyanide 4-(trifluoromethoxy)phenylhydrazone [inside] <=> Carbonyl cyanide 4-(trifluoromethoxy)phenylhydrazone [outside] (rxn39214; gapfilling)
L-glutathione [inside] <=> L-glutathione [outside] (rxn39215; gapfilling)
FeCl2 [inside] <=> FeCl2 [outside] (rxn39216; gapfilling)
D-Glucose 6-phosphate sodium salt [inside] <=> D-Glucose 6-phosphate sodium salt [outside] (rxn39217; gapfilling)
sodium cholate [inside] <=> sodium cholate [outside] (rxn39218; gapfilling)
L-tyrosine disodium salt [inside] <=> L-tyrosine disodium salt [outside] (rxn39219; gapfilling)
D-xylo-Hex-5-ulosonic acid potassium salt [inside] <=> D-xylo-Hex-5-ulosonic acid potassium salt [outside] (rxn39220; gapfilling)
sodium butyrate [inside] <=> sodium butyrate [outside] (rxn39221; gapfilling)
D-Gluconic acid sodium salt [inside] <=> D-Gluconic acid sodium salt [outside] (rxn39222; gapfilling)
Potassium oxalate monohydrate [inside] <=> Potassium oxalate monohydrate [outside] (rxn39223; gapfilling)
Putrescine Dihydrochloride [inside] <=> Putrescine Dihydrochloride [outside] (rxn39224; gapfilling)
FeCl3 [inside] <=> FeCl3 [outside] (rxn39225; gapfilling)
5-fluoroorotic acid [inside] <=> 5-fluoroorotic acid [outside] (rxn39226; gapfilling)
zinc sulfate heptahydrate [inside] <=> zinc sulfate heptahydrate [outside] (rxn39227; gapfilling)
Sodium selenite pentahydrate [inside] <=> Sodium selenite pentahydrate [outside] (rxn39228; gapfilling)
sodium thiosulfate [inside] <=> sodium thiosulfate [outside] (rxn39229; gapfilling)
2-iodoacetate [inside] <=> 2-iodoacetate [outside] (rxn39230; gapfilling)
CoCl2 [inside] <=> CoCl2 [outside] (rxn39231; gapfilling)
a-Ketoglutaric acid disodium salt hydrate [inside] <=> a-Ketoglutaric acid disodium salt hydrate [outside] (rxn39232; gapfilling)
2-(4-Iodophenyl)-3-(4-nitrophenyl)-5-phenyl-2H-tetrazolium [inside] <=> 2-(4-Iodophenyl)-3-(4-nitrophenyl)-5-phenyl-2H-tetrazolium [outside] (rxn39233; gapfilling)
Ammonium chloride [inside] <=> Ammonium chloride [outside] (rxn39234; gapfilling)
Carnitine Hydrochloride [inside] <=> Carnitine Hydrochloride [outside] (rxn39235; gapfilling)
Sodium azide [inside] <=> Sodium azide [outside] (rxn39236; gapfilling)
Propidium [inside] <=> Propidium [outside] (rxn39237; gapfilling)
D-Maltose monohydrate [inside] <=> D-Maltose monohydrate [outside] (rxn39238; gapfilling)
Sodium D-lactate [inside] <=> Sodium D-lactate [outside] (rxn39239; gapfilling)
D-Glucosamine Hydrochloride [inside] <=> D-Glucosamine Hydrochloride [outside] (rxn39240; gapfilling)